Participants:
- 3-sulfinopyruvate [3-sulfinatopyruvate(2−)]: CHEBI:140699; formula C3H2O5S, charge -2; SMILES O=C([O-])C(=O)CS(=O)[O-]
- H2O [water]: CHEBI:15377; formula H2O, charge 0; SMILES O
- sulfite: CHEBI:17359; formula O3S, charge -2; SMILES O=S([O-])[O-]
- pyruvate: CHEBI:15361; formula C3H3O3, charge -1; SMILES CC(=O)C(=O)[O-]
- H(+) [hydron]: CHEBI:15378; formula H, charge 1; SMILES [H+]
Reaction SMILES (left to right): O=C([O-])C(=O)CS(=O)[O-].[H]O[H]>>O=S([O-])[O-].CC(=O)C(=O)[O-].[H+]
Status: approved, chemically balanced.

Literature: PMID:6822523

These participants make up RHEA:82027: 3-sulfinopyruvate + H2O = sulfite + pyruvate + H(+)
Cross-references: MetaCyc 3-SULFINYL-PYRUVATE-SPON-RXN; KEGG R04861
Comment: This reaction can occur spontaneously.
